# Integrin alphaVbeta5 signaling
KEGG network element N01984, Homo sapiens
Type: Reference

## Definition
(VTN,BSP,OPN,LAP) -> ITGAV+ITGB5 -> (Adaptor,FAK,Src)

## Steps
1) (VTN,BSP,OPN,LAP) (VTN, IBSP, SPP1, TGFB1) activates ITGAV+ITGB5.
2) ITGAV+ITGB5 activates (Adaptor,FAK,Src) ((((FLNA, FLNB), (TLN1, TLN2), (ACTN4, ACTN1), PXN, VCL, (FERMT1, FERMT2, FERMT3), (PARVA, PARVB, PARVG), (LIMS1, LIMS2)), PTK2, SRC)).

## Genes
* VTN; vitronectin (GeneID 7448)
* IBSP; integrin binding sialoprotein (GeneID 3381)
* SPP1; secreted phosphoprotein 1 (GeneID 6696)
* TGFB1; transforming growth factor beta 1 (GeneID 7040)
* ITGAV; integrin subunit alpha V (GeneID 3685)
* ITGB5; integrin subunit beta 5 (GeneID 3693)
* FLNA; filamin A (GeneID 2316)
* FLNB; filamin B (GeneID 2317)
* TLN1; talin 1 (GeneID 7094)
* TLN2; talin 2 (GeneID 83660)
* ACTN4; actinin alpha 4 (GeneID 81)
* ACTN1; actinin alpha 1 (GeneID 87)
* PXN; paxillin (GeneID 5829)
* VCL; vinculin (GeneID 7414)
* FERMT1; FERM domain containing kindlin 1 (GeneID 55612)
* FERMT2; FERM domain containing kindlin 2 (GeneID 10979)
* FERMT3; FERM domain containing kindlin 3 (GeneID 83706)
* PARVA; parvin alpha (GeneID 55742)
* PARVB; parvin beta (GeneID 29780)
* PARVG; parvin gamma (GeneID 64098)
* LIMS1; LIM zinc finger domain containing 1 (GeneID 3987)
* LIMS2; LIM zinc finger domain containing 2 (GeneID 55679)
* PTK2; protein tyrosine kinase 2 (GeneID 5747)
* SRC; SRC proto-oncogene, non-receptor tyrosine kinase (GeneID 6714)

## Network maps
* Integrin signaling (nt06548)

## Pathways
* Integrin signaling (hsa04518)

## References
* Goodman SL and Picard M. Integrins as therapeutic targets. Trends Pharmacol Sci 33:405-12 (2012) doi:10.1016/j.tips.2012.04.002
* Takada Y et al. The integrins. Genome Biol 8:215 (2007) doi:10.1186/gb-2007-8-5-215
* Pang X et al. Targeting integrin pathways: mechanisms and advances in therapy. Signal Transduct Target Ther 8:1 (2023) doi:10.1038/s41392-022-01259-6
